hanpo-GEM: Carbon metabolism
Organism: Ogataea polymorpha
97 reactions and 95 genes.

reaction | equation | compartment | EC | gene rule | PMID
acetyl-CoA synthetase | acetate + ATP + coenzyme A => acetyl-CoA + AMP + diphosphate | cytoplasm | 6.2.1.1 | Hanpo2_15301 or Hanpo2_15387 | 8910545
acetyl-CoA C-acetyltransferase | 2 acetyl-CoA <=> acetoacetyl-CoA + coenzyme A | cytoplasm | 2.3.1.9 | Hanpo2_16634 | -
malate synthase | acetyl-CoA + glyoxylate + H2O => (S)-malate + coenzyme A + H+ | cytoplasm | 2.3.3.9 | Hanpo2_98584 | -
fumarase, cytoplasmic | fumarate + H2O <=> (S)-malate | cytoplasm | 4.2.1.2 | Hanpo2_16971 | 11585823, 20231875
malate dehydrogenase, cytoplasmic | (S)-malate + NAD <=> H+ + NADH + oxaloacetate | cytoplasm | 1.1.1.37 | Hanpo2_16957 or Hanpo2_83598 | 11914276
aspartate transaminase | 2-oxoglutarate + L-aspartate <=> L-glutamate + oxaloacetate | cytoplasm | 2.6.1.1 | Hanpo2_15884 or Hanpo2_96725 | 1859361
phosphoserine transaminase | 3-phospho-hydroxypyruvate + L-glutamate => 2-oxoglutarate + 3-phospho-serine | cytoplasm | 2.6.1.52 | Hanpo2_87507 | 8017107
isocitrate dehydrogenase (NADP) | isocitrate + NADP(+) <=> 2-oxoglutarate + carbon dioxide + NADPH | cytoplasm | 1.1.1.42 | Hanpo2_16487 or Hanpo2_75230 | 9175438
L-erythro-4-hydroxyglutamate:2-oxoglutarate aminotransferase | 2-oxoglutarate + erythro-4-hydroxy-L-glutamic acid => 4-hydroxy-2-oxoglutarate + L-glutamate | cytoplasm | 2.6.1.1 | Hanpo2_15884 or Hanpo2_96725 | -
phosphoserine phosphatase (L-serine) | 3-phospho-serine + H2O => L-serine + phosphate | cytoplasm | 3.1.3.3 | Hanpo2_15453 | 1326413
glycine hydroxymethyltransferase | L-serine + THF <=> 5,10-methylenetetrahydrofolate + H2O + L-glycine | cytoplasm | 2.1.2.1 | Hanpo2_16103 or Hanpo2_24994 | 8852837
5,10-methylenetetrahydrofolate reductase (NADPH) | 5,10-methylenetetrahydrofolate + 2 H+ + NADPH => 5-methyltetrahydrofolate + NADP(+) | cytoplasm | 1.5.1.20 | Hanpo2_17575 or Hanpo2_91824 | 21623372
glucose 6-phosphate dehydrogenase | D-glucose 6-phosphate + NADP(+) => 6-O-phosphono-D-glucono-1,5-lactone + H+ + NADPH | cytoplasm | 1.1.1.49 | Hanpo2_16324 | 2269430
6-phosphogluconolactonase | 6-O-phosphono-D-glucono-1,5-lactone + H2O => 6-phospho-D-gluconate + H+ | cytoplasm | 3.1.1.31 | Hanpo2_75091 or Hanpo2_91784 | 14454532
phosphogluconate dehydrogenase | 6-phospho-D-gluconate + NADP(+) => carbon dioxide + D-ribulose 5-phosphate + NADPH | cytoplasm | 1.1.1.44 | Hanpo2_17455 | 24626
ribose-5-phosphate isomerase | D-ribulose 5-phosphate <=> ribose-5-phosphate | cytoplasm | 5.3.1.6 | Hanpo2_15401 or Hanpo2_6412 | 9763699
phosphoribosylpyrophosphate synthetase | ATP + ribose-5-phosphate => AMP + H+ + PRPP | cytoplasm | 2.7.6.1 | ((Hanpo2_101532 or Hanpo2_81312 or Hanpo2_82340 or Hanpo2_91557) and (Hanpo2_101532 or Hanpo2_81312 or Hanpo2_82340 or Hanpo2_91557)) or ((Hanpo2_101532 or Hanpo2_81312 or Hanpo2_82340 or Hanpo2_91557) and (Hanpo2_101532 or Hanpo2_81312 or Hanpo2_82340 or Hanpo2_91557)) or ((Hanpo2_101532 or Hanpo2_81312 or Hanpo2_82340 or Hanpo2_91557) and (Hanpo2_101532 or Hanpo2_81312 or Hanpo2_82340 or Hanpo2_91557)) or ((Hanpo2_101532 or Hanpo2_81312 or Hanpo2_82340 or Hanpo2_91557) and (Hanpo2_101532 or Hanpo2_91557)) or ((Hanpo2_101532 or Hanpo2_81312 or Hanpo2_82340 or Hanpo2_91557) and (Hanpo2_101532 or Hanpo2_91557)) | 10212224
transketolase 1 | D-xylulose 5-phosphate + ribose-5-phosphate <=> glyceraldehyde 3-phosphate + sedoheptulose 7-phosphate | cytoplasm | 2.2.1.1 | Hanpo2_103232 or Hanpo2_16032 or Hanpo2_95557 | 8268320
fructose-bisphosphate aldolase | D-fructose 1,6-bisphosphate <=> dihydroxyacetone phosphate + glyceraldehyde 3-phosphate | cytoplasm | 4.1.2.13 | Hanpo2_100096 | 8435847
D-fructose 1-phosphate D-glyceraldehyde-3-phosphate-lyase | D-fructose 1-phosphate <=> D-glyceraldehyde + dihydroxyacetone phosphate | cytoplasm | 4.1.2.13 | Hanpo2_100096 | -
sedoheptulose 1,7-bisphosphate D-glyceraldehyde-3-phosphate-lyase | sedoheptulose 1,7-bisphosphate <=> D-erythrose 4-phosphate + dihydroxyacetone phosphate | cytoplasm | 4.1.2.13 | Hanpo2_100096 | -
transaldolase | glyceraldehyde 3-phosphate + sedoheptulose 7-phosphate <=> D-erythrose 4-phosphate + D-fructose 6-phosphate | cytoplasm | 2.2.1.2 | Hanpo2_17502 or Hanpo2_17504 | 8300619
transketolase 2 | D-erythrose 4-phosphate + D-xylulose 5-phosphate <=> D-fructose 6-phosphate + glyceraldehyde 3-phosphate | cytoplasm | 2.2.1.1 | Hanpo2_103232 or Hanpo2_16032 or Hanpo2_95557 | -
glucose-6-phosphate isomerase | D-glucose 6-phosphate <=> D-fructose 6-phosphate | cytoplasm | 5.3.1.9 | Hanpo2_15567 | 8435847
phosphofructokinase | ATP + D-fructose 6-phosphate => ADP + D-fructose 1,6-bisphosphate + H+ | cytoplasm | 2.7.1.11 | (Hanpo2_15722 or Hanpo2_16992) or ((Hanpo2_15722 or Hanpo2_16992) and (Hanpo2_15722 or Hanpo2_16992)) | 3007939
fructose-bisphosphatase | D-fructose 1,6-bisphosphate + H2O => D-fructose 6-phosphate + phosphate | cytoplasm | 3.1.3.11 | Hanpo2_16585 | -
glyceraldehyde-3-phosphate dehydrogenase | glyceraldehyde 3-phosphate + NAD + phosphate <=> 1,3-bisphospho-D-glycerate + H+ + NADH | cytoplasm | 1.2.1.12 | Hanpo2_89929 or OLD_rhto_RHTO0S_19e00408g | 3905788
diphosphoglyceromutase | 1,3-bisphospho-D-glycerate <=> 2,3-bisphospho-D-glyceric acid + H+ | cytoplasm | 5.4.2.11 | Hanpo2_11645 or Hanpo2_82924 or OLD_rhto_RHTO_04793 | 6313356
phosphoglycerate kinase | 1,3-bisphospho-D-glycerate + ADP <=> 3-phosphonato-D-glycerate(3-) + ATP | cytoplasm | 2.7.2.3 | Hanpo2_102344 or OLD_rhto_RHTO0S_30e00254g | 6347186
phosphoglycerate dehydrogenase | 3-phosphonato-D-glycerate(3-) + NAD => 3-phospho-hydroxypyruvate + H+ + NADH | cytoplasm | 1.1.1.399, 1.1.1.95 | Hanpo2_17060 or OLD_rhto_RHTO_07093 | 12525494
phosphoglycerate mutase | 3-phosphonato-D-glycerate(3-) <=> 2-phospho-D-glyceric acid | cytoplasm | 5.4.2.11 | Hanpo2_11645 or Hanpo2_15189 or Hanpo2_82924 or OLD_rhto_RHTO_04793 | 3033435
enolase | 2-phospho-D-glyceric acid <=> H2O + phosphoenolpyruvate | cytoplasm | 4.2.1.11 | Hanpo2_25347 | 7520111
pyruvate kinase | ADP + H+ + phosphoenolpyruvate => ATP + pyruvate | cytoplasm | 2.7.1.40 | Hanpo2_15725 | 6185493
pyruvate carboxylase | ATP + bicarbonate + pyruvate => ADP + H+ + oxaloacetate + phosphate | cytoplasm | 6.4.1.1 | Hanpo2_87688 or Hanpo2_93142 or Hanpo2_98553 | -
phosphoenolpyruvate carboxykinase | ATP + oxaloacetate => ADP + carbon dioxide + phosphoenolpyruvate | cytoplasm | 4.1.1.49 | Hanpo2_9224 | -
triose-phosphate isomerase | dihydroxyacetone phosphate <=> glyceraldehyde 3-phosphate | cytoplasm | 5.3.1.1 | Hanpo2_44849 | 6759603
phosphofructokinase (s7p) | ATP + sedoheptulose 7-phosphate => ADP + H+ + sedoheptulose 1,7-bisphosphate | cytoplasm | 2.7.1.11 | (Hanpo2_15722 or Hanpo2_16992) or ((Hanpo2_15722 or Hanpo2_16992) and (Hanpo2_15722 or Hanpo2_16992)) | -
sedoheptulose bisphosphatase | sedoheptulose 1,7-bisphosphate => phosphate + sedoheptulose 7-phosphate | cytoplasm | 3.1.3.37 | Hanpo2_98346 | 21663798, 22672422
ribulose 5-phosphate 3-epimerase | D-ribulose 5-phosphate <=> D-xylulose 5-phosphate | cytoplasm | 5.1.3.1 | Hanpo2_48948 | 9032985
acetyl-CoA synthetase | acetate + ATP + coenzyme A => acetyl-CoA + AMP + diphosphate | mitochondrion | 6.2.1.1 | Hanpo2_15301 or Hanpo2_15387 | -
acetyl-CoA C-acetyltransferase | 2 acetyl-CoA <=> acetoacetyl-CoA + coenzyme A | mitochondrion | 2.3.1.9 | Hanpo2_16634 | -
citrate synthase | acetyl-CoA + H2O + oxaloacetate => citrate + coenzyme A + H+ | mitochondrion | 2.3.3.1 | Hanpo2_16058 | 9140965
citrate to cis-aconitate(3-) | citrate <=> cis-aconitate + H2O | mitochondrion | 4.2.1.3 | Hanpo2_17490 or Hanpo2_86856 | 21623372
cis-aconitate(3-) to isocitrate | cis-aconitate + H2O <=> isocitrate | mitochondrion | 4.2.1.3 | Hanpo2_17490 or Hanpo2_86856 | 21623372
isocitrate dehydrogenase (NAD+) | isocitrate + NAD => 2-oxoglutarate + carbon dioxide + NADH | mitochondrion | 1.1.1.41 | (Hanpo2_48849 or Hanpo2_92893) and (Hanpo2_48849 or Hanpo2_92893 or Hanpo2_95351) | 1644826
L-alanine transaminase | 2-oxoglutarate + L-alanine <=> L-glutamate + pyruvate | mitochondrion | 2.6.1.2 | Hanpo2_13274 | -
aspartate transaminase | L-glutamate + oxaloacetate => 2-oxoglutarate + L-aspartate | mitochondrion | 2.6.1.1 | Hanpo2_15884 or Hanpo2_96725 | 1482685
L-erythro-4-hydroxyglutamate:2-oxoglutarate aminotransferase | 2-oxoglutarate + erythro-4-hydroxy-L-glutamic acid => 4-hydroxy-2-oxoglutarate + L-glutamate | mitochondrion | 2.6.1.1 | Hanpo2_15884 or Hanpo2_96725 | -
oxoglutarate dehydrogenase (lipoamide) | 2-oxoglutarate + H+ + lipoamide => carbon dioxide + S(8)-succinyldihydrolipoamide | mitochondrion | 1.2.4.2, 1.8.1.4, 2.3.1.61 | Hanpo2_17478 and Hanpo2_91309 and Hanpo2_17421 | 10224250
oxoglutarate dehydrogenase (dihydrolipoamide S-succinyltransferase) | coenzyme A + S(8)-succinyldihydrolipoamide => dihydrolipoamide + succinyl-CoA | mitochondrion | 1.2.4.2, 1.8.1.4, 2.3.1.61 | Hanpo2_17478 and Hanpo2_91309 and Hanpo2_17421 | 2178788
glycine-cleavage complex (lipoamide) | dihydrolipoamide + NAD => H+ + lipoamide + NADH | mitochondrion | 1.2.4.2, 1.4.4.2, 1.8.1.4, 2.1.2.10, 2.3.1.61 | (OLD_sce_YAL044C and Hanpo2_15592 and Hanpo2_91309 and Hanpo2_15589) or (Hanpo2_17478 and Hanpo2_91309 and Hanpo2_17421) | -
glycine-cleavage complex (lipoamide) | H+ + L-glycine + lipoamide => carbon dioxide + S(8)-aminomethyldihydrolipoamide | mitochondrion | 1.4.4.2, 1.8.1.4, 2.1.2.10 | OLD_sce_YAL044C and Hanpo2_15592 and Hanpo2_91309 and Hanpo2_15589 | -
glycine-cleavage system (lipoamide) | S(8)-aminomethyldihydrolipoamide + THF => 5,10-methylenetetrahydrofolate + ammonium + dihydrolipoamide | mitochondrion | 1.4.4.2, 1.8.1.4, 2.1.2.10 | OLD_sce_YAL044C and Hanpo2_15592 and Hanpo2_91309 and Hanpo2_15589 | -
glycine hydroxymethyltransferase | L-serine + THF <=> 5,10-methylenetetrahydrofolate + H2O + L-glycine | mitochondrion | 2.1.2.1 | Hanpo2_16103 or Hanpo2_24994 | 22672422, 8852837
glycine cleavage system | L-glycine + NAD + THF => 5,10-methylenetetrahydrofolate + ammonium + carbon dioxide + NADH | mitochondrion | 1.4.4.2, 1.8.1.4, 2.1.2.10 | OLD_sce_YAL044C and Hanpo2_15592 and Hanpo2_91309 and Hanpo2_15589 | -
glycine-cleavage complex (lipoylprotein) | H+ + L-glycine + lipoylprotein => carbon dioxide + S(8)-aminomethyldihydrolipoylprotein | mitochondrion | 1.4.4.2, 1.8.1.4, 2.1.2.10 | OLD_sce_YAL044C and Hanpo2_15592 and Hanpo2_91309 and Hanpo2_15589 | -
glycine-cleavage complex (lipoylprotein) | S(8)-aminomethyldihydrolipoylprotein + THF => 5,10-methylenetetrahydrofolate + ammonium + dihydrolipoylprotein | mitochondrion | 1.4.4.2, 1.8.1.4, 2.1.2.10 | OLD_sce_YAL044C and Hanpo2_15592 and Hanpo2_91309 and Hanpo2_15589 | -
glycine-cleavage complex (lipoylprotein) | dihydrolipoylprotein + NAD => H+ + lipoylprotein + NADH | mitochondrion | 1.4.4.2, 1.8.1.4, 2.1.2.10 | OLD_sce_YAL044C and Hanpo2_15592 and Hanpo2_91309 and Hanpo2_15589 | -
succinate-CoA ligase (ADP-forming) | ADP + phosphate + succinyl-CoA => ATP + coenzyme A + succinate | mitochondrion | 6.2.1.5 | Hanpo2_17475 and Hanpo2_52668 | 9874242
succinate dehydrogenase (ubiquinone-6) | succinate + ubiquinone-6 <=> fumarate + ubiquinol-6 | mitochondrion | 1.3.5.1 | (Hanpo2_102895 and Hanpo2_15471 and Hanpo2_15785 and Hanpo2_99253) or (Hanpo2_102895 and Hanpo2_15785 and Hanpo2_15471 and Hanpo2_99253) or (OLD_sce_YLR164W and Hanpo2_15471 and Hanpo2_15785 and Hanpo2_99253) | 9929002
fumarase | fumarate + H2O <=> (S)-malate | mitochondrion | 4.2.1.2 | Hanpo2_16971 | 9627400
malate dehydrogenase | (S)-malate + NAD <=> H+ + NADH + oxaloacetate | mitochondrion | 1.1.1.37 | Hanpo2_16957 or Hanpo2_83598 | 9175438
2-methylcitrate synthase | H2O + oxaloacetate + propionyl-CoA => 2-methylcitrate + coenzyme A + H+ | mitochondrion | 2.3.3.1 | Hanpo2_16058 | 16332871
malic enzyme (NAD) | (S)-malate + NAD => carbon dioxide + NADH + pyruvate | mitochondrion | 1.1.1.38 | Hanpo2_16261 | 9603875, 15491864, 22851014
pyruvate dehydrogenase | coenzyme A + NAD + pyruvate => acetyl-CoA + carbon dioxide + NADH | mitochondrion | 1.2.4.1, 1.8.1.4, 2.3.1.12 | (Hanpo2_15670 and Hanpo2_16822 and Hanpo2_91309 and Hanpo2_16409 and Hanpo2_15951) or OLD_rhto_RHTO_03059 | 8433986
malic enzyme (NADP) | (S)-malate + NADP(+) => carbon dioxide + NADPH + pyruvate | mitochondrion | 1.1.1.38 | Hanpo2_16261 | 9603875, 15491864, 22851014
isocitrate dehydrogenase | isocitrate + NADP(+) => 2-oxoglutarate + carbon dioxide + NADPH | mitochondrion | 1.1.1.42 | Hanpo2_16487 or Hanpo2_75230 | 1989987, 8099357
acetyl-CoA synthetase nuclear | acetate + ATP + coenzyme A => acetyl-CoA + AMP + diphosphate | nucleus | 6.2.1.1 | Hanpo2_15301 or Hanpo2_15387 | 16857587
aldehyde dehydrogenase (2-methylbutanol, NAD) | 2-methylbutanal + H+ + NADH => 2-methylbutanol + NAD | cytoplasm | 1.1.1.-, 1.1.1.1, 1.1.1.284 | Hanpo2_15412 or Hanpo2_82460 or Hanpo2_97210 | 12702265
aldehyde dehydrogenase (2-phenylethanol, NAD) | H+ + NADH + phenylacetaldehyde => 2-phenylethanol + NAD | cytoplasm | 1.1.1.-, 1.1.1.1, 1.1.1.284 | Hanpo2_15412 or Hanpo2_82460 or Hanpo2_97210 | 12702265
aldehyde dehydrogenase (isoamyl alcohol, NAD) | 3-methylbutanal + H+ + NADH => isoamylol + NAD | cytoplasm | 1.1.1.-, 1.1.1.1, 1.1.1.284 | Hanpo2_15412 or Hanpo2_82460 or Hanpo2_97210 | 12702265
aldehyde dehydrogenase (isobutyl alcohol, NAD) | H+ + isobutyraldehyde + NADH => isobutanol + NAD | cytoplasm | 1.1.1.-, 1.1.1.1, 1.1.1.284 | Hanpo2_15412 or Hanpo2_82460 or Hanpo2_97210 | 12702265
aldehyde dehydrogenase (tryptophol, NAD) | H+ + indol-3-ylacetaldehyde + NADH => NAD + tryptophol | cytoplasm | 1.1.1.-, 1.1.1.1, 1.1.1.284 | Hanpo2_15412 or Hanpo2_82460 or Hanpo2_97210 | 12702265
catalase | 2 hydrogen peroxide => 2 H2O + oxygen | cytoplasm | 1.11.1.6 | Hanpo2_95533 | 3536508
catalase | 2 hydrogen peroxide => 2 H2O + oxygen | peroxisome | 1.11.1.6 | Hanpo2_95533 | 9931255
citrate to cis-aconitate(3-), cytoplasmic | citrate <=> cis-aconitate + H2O | cytoplasm | 4.2.1.3 | Hanpo2_17490 or Hanpo2_86856 | 15975908
cis-aconitate(3-) to isocitrate | cis-aconitate + H2O <=> isocitrate | cytoplasm | 4.2.1.3 | Hanpo2_17490 or Hanpo2_86856 | 15975908
isocitrate lyase | isocitrate => glyoxylate + succinate | cytoplasm | 4.1.3.1, 4.1.3.30 | Hanpo2_17519 | -
alanine glyoxylate aminotransferase | glyoxylate + L-alanine => L-glycine + pyruvate | cytoplasm | 2.6.1.44 | Hanpo2_99179 | -
dihydroxyacetone kinase | ATP + glycerone => ADP + dihydroxyacetone phosphate + H+ | cytoplasm | 2.7.1.28, 2.7.1.29 | Hanpo2_100799 or Hanpo2_50813 | -
hexokinase (D-fructose:ATP) | ATP + D-fructose => ADP + D-fructose 6-phosphate + H+ | cytoplasm | 2.7.1.1 | Hanpo2_51058 or Hanpo2_99403 | -
hexokinase (D-glucose:ATP) | ATP + D-glucose => ADP + D-glucose 6-phosphate + H+ | cytoplasm | 2.7.1.1, 2.7.1.2 | Hanpo2_51058 or Hanpo2_99403 | 6394965
hexokinase (D-mannose:ATP) | ATP + D-mannose => ADP + D-mannose 6-phosphate + H+ | cytoplasm | 2.7.1.1 | Hanpo2_51058 or Hanpo2_99403 | -
isocitrate dehydrogenase (NADP+), peroxisomal | isocitrate + NADP(+) => 2-oxoglutarate + carbon dioxide + NADPH | peroxisome | 1.1.1.42 | Hanpo2_16487 or Hanpo2_75230 | 9175438
aspartate transaminase | 2-oxoglutarate + L-aspartate <=> L-glutamate + oxaloacetate | peroxisome | 2.6.1.1 | Hanpo2_15884 or Hanpo2_96725 | 9288922
tyrosine transaminase | 3-(4-hydroxyphenyl)pyruvate + L-glutamate => 2-oxoglutarate + L-tyrosine | peroxisome | 2.6.1.1 | Hanpo2_15884 or Hanpo2_96725 | -
L-erythro-4-hydroxyglutamate:2-oxoglutarate aminotransferase | 2-oxoglutarate + erythro-4-hydroxy-L-glutamic acid => 4-hydroxy-2-oxoglutarate + L-glutamate | peroxisome | 2.6.1.1 | Hanpo2_15884 or Hanpo2_96725 | -
citrate synthase, peroxisomal | acetyl-CoA + H2O + oxaloacetate => citrate + coenzyme A + H+ | peroxisome | 2.3.3.16 | Hanpo2_16058 | 10587442
malate dehydrogenase, peroxisomal | (S)-malate + NAD <=> H+ + NADH + oxaloacetate | peroxisome | 1.1.1.37 | Hanpo2_16957 or Hanpo2_83598 | 9175438
itaconate-CoA ligase (ADP-forming) | ATP + coenzyme A + itaconate <=> ADP + itaconyl-CoA + phosphate | mitochondrion | 6.2.1.5 | Hanpo2_17475 and Hanpo2_52668 | 9874242
L-threonine deaminase | L-threonine => 2-oxobutanoate + ammonium | mitochondrion | 4.3.1.19 | Hanpo2_15860 | 3289762
malate synthase | acetyl-CoA + glyoxylate + H2O => (S)-malate + coenzyme A + H+ | peroxisome | 2.3.3.9 | Hanpo2_98584 | 11846793
methylisocitrate lyase | (2S,3R)-3-hydroxybutane-1,2,3-tricarboxylic acid => pyruvate + succinate | mitochondrion | 4.1.3.30 | Hanpo2_17519 | 16332871
tetrahydrofolate aminomethyltransferase | 5,10-methenyl-THF + H2O => 5-formyltetrahydrofolic acid + H+ | mitochondrion | 1.4.4.2, 1.8.1.4, 2.1.2.10 | OLD_sce_YAL044C and Hanpo2_15592 and Hanpo2_91309 and Hanpo2_15589 | -
formaldehyde dehydrogenase | formaldehyde + glutathione + NAD => H+ + NADH + S-formylglutathione | cytoplasm | 1.1.1.-, 1.1.1.1, 1.1.1.284 | Hanpo2_97210 | -
S-formylglutathione hydralase | H2O + S-formylglutathione <=> formate + glutathione + H+ | cytoplasm | 3.1.2.12 | Hanpo2_16581 | -
formate dehydrogenase | formate + NAD => carbon dioxide + NADH | cytoplasm | 1.2.1.2 | Hanpo2_80896 | -